# C5a-C8y:O5a+*-*+C8y:C2b+C2b-C2b+C8x; C6a-C8y:O6a+*-*+C8y:C2c+O6a-C8y+O1a
KEGG reaction class RC01364 (atom-type changes at the reaction centre, the different atoms and the matched atoms)

## Substrate-product pairs
- trans-2,3-Dihydroxycinnamate / 2-Hydroxy-6-ketononatrienedioate
- 3-Vinylcatechol / 2-Hydroxy-6-oxoocta-2,4,7-trienoate

## Reactions
- trans-2,3-Dihydroxycinnamate + Oxygen <=> 2-Hydroxy-6-ketononatrienedioate (R06788)
- 3-Vinylcatechol + Oxygen <=> 2-Hydroxy-6-oxoocta-2,4,7-trienoate (R05404)

## Pathways
- Phenylalanine metabolism (rn00360)
- Styrene degradation (rn00643)
- Metabolic pathways (rn01100)
- Microbial metabolism in diverse environments (rn01120)
- Degradation of aromatic compounds (rn01220)

## Orthologs
- catechol 2,3-dioxygenase [EC:1.13.11.2] (K00446)
- 2,3-dihydroxyphenylpropionate 1,2-dioxygenase [EC:1.13.11.16] (K05713)
- catechol 2,3-dioxygenase [EC:1.13.11.2] (K07104)
